NAT8L (Homo sapiens): relations recorded in Comparative Toxicogenomics Database
Gene-to-gene relations here were derived automatically, often by joining two papers through a shared chemical. They need not mean that one gene acts on the other.

NAT8L has its expression controlled by NOG [PMID 27188386].
NAT8L is affected by (+)-catechin [PMID 24763279]; 17alpha-ethynylestradiol [PMID 18936297, 23129252]; 17beta-estradiol [PMID 23019147, 31614463]; 2,3,7,8-tetrachlorodibenzodioxine [PMID 21632981]; N(alpha)-methyl-L-tryptophan [PMID 31054353]; Nor-9-carboxy-delta9-THC [PMID 30521419]; S-(1,2-dichlorovinyl)-L-cysteine [PMID 35811015]; aflatoxin B1 [PMID 30157460]; aldehyde [PMID 25014914]; all-trans-retinoic acid [PMID 23724009]; atrazine [PMID 22378314]; benzo[a]pyrene [PMID 27901495, 32234424]; bisphenol A [PMID 31715268, 34947998]; butanal [PMID 26079696]; cisplatin [PMID 27392435, 27594783]; dorsomorphin [PMID 27188386]; ethylparaben [PMID 37690743]; fenfluramine [PMID 22140631]; genistein [PMID 23019147, 32186404]; lipopolysaccharide [PMID 35811015]; pentanal [PMID 26079696]; phenylmercury acetate [PMID 26272509, 27188386]; potassium chromate [PMID 22714537]; propanal [PMID 26079696]; silicon dioxide [PMID 25895662].
NAT8L is affected by trichostatin A [PMID 26272509, 27188386]; urethane [PMID 28818685]; valproic acid [PMID 23179753, 25979313, 26272509, 27188386, 29154799].